DTTP biosynthesis in Bordetella pertussis (strain Tohama I / ATCC BAA-589 / NCTC 13251)

Class: Pyrimidine metabolism

Member: Thymidylate synthase, gene thyA (BP3154), UniProt Q7VUE3, EC 2.1.1.45
  dUMP + (6R)-5,10-methylene-5,6,7,8-tetrahydrofolate = 7,8-dihydrofolate + dTMP [RHEA:12104]
  Location: Cytoplasm
  Function: Catalyzes the reductive methylation of 2'-deoxyuridine-5'-monophosphate (dUMP) to 2'-deoxythymidine-5'-monophosphate (dTMP) while utilizing 5,10-methylenetetrahydrofolate (mTHF) as the methyl donor and reductant in the reaction, yielding dihydrofolate (DHF) as a by-product. This enzymatic reaction provides an intracellular de novo source of dTMP, an essential precursor for DNA biosynthesis.
  Evidence for the pathway: by sequence model
